Pathway: AMP biosynthesis via de novo pathway
Organism: Exiguobacterium artemiae (strain DSM 17290 / CCUG 55495 / CIP 109462 / JCM 13490 / 255-15) (Exiguobacterium sibiricum)

Class: Purine metabolism

Sub-pathway: AMP from IMP
Step 1 of 2: Adenylosuccinate synthetase, gene purA (Exig_3032), UniProt B1YG93, EC 6.3.4.4
  IMP + L-aspartate + GTP = N(6)-(1,2-dicarboxyethyl)-AMP + GDP + phosphate + 2 H(+) [RHEA:15753]
  Cofactors: Mg(2+)
  Location: Cytoplasm
  Evidence for the pathway: by sequence model
